HCFC1R1 (Homo sapiens): relations recorded in Comparative Toxicogenomics Database
Gene-to-gene relations here were derived automatically, often by joining two papers through a shared chemical. They need not mean that one gene acts on the other.

HCFC1R1 has its expression controlled by NOG [PMID 27188386].
HCFC1R1 is affected by 17beta-estradiol [PMID 30077407, 31614463]; 5-aza-2'-deoxycytidine [PMID 21095227, 23300844]; N-methyl-4-phenylpyridinium [PMID 24810058]; Resveratrol [PMID 23557933]; aristolochic acid A [PMID 33212167]; atrazine [PMID 22378314]; benzo[a]pyrene [PMID 21715664, 26238291]; cisplatin [PMID 23300844]; cobalt dichloride [PMID 19376846, 22202117]; cyclosporin A [PMID 20106945]; cytarabine [PMID 21198554]; dioxygen [PMID 26516004]; dorsomorphin [PMID 27188386]; doxorubicin [PMID 29803840]; entinostat [PMID 27188386]; genistein [PMID 18847459]; hydralazine [PMID 17183730]; hydrogen peroxide [PMID 21179406]; menadione [PMID 20044591]; methylmercury chloride [PMID 23179753, 27188386, 28001369]; paracetamol [PMID 29067470]; quercetin [PMID 21632981]; temozolomide [PMID 31758290]; thimerosal [PMID 27188386]; triclosan [PMID 30510588].
HCFC1R1 is affected by valproic acid [PMID 17183730, 19101580, 23179753, 25979313, 26272509, 27188386 and 2 more]; zinc dichloride [PMID 22202117].